Collagen type XIX trimer
Organism: Mus musculus
Complex Portal accession: CPX-3002
Also called: Type XIX collagen
Assembly: Homotrimer

Fibril-associated collagen with interrupted triple helices (FACIT). Localizes to basement membrane zones in differentiating muscle cells.

Properties: Triple-helices consisting of about 1000 amino acids per chain forming a coiled coil structure. Each polypeptide forms a left-handed helix in which every third residue, glycine, comes into the centre of the superhelix.

Gene Ontology: extracellular matrix structural constituent (GO:0005201); protein binding, bridging (GO:0030674); collagen type XIX trimer (GO:1990318)

Components:
1. Col19a1 (Collagen alpha-1(XIX) chain, UniProt Q0VF58), 3 copies

Evidence: biological system reconstruction evidence based on inference from background scientific knowledge used in manual assertion (ECO:0005547)
References: PMID 1916105, PMID 17876790